# RHOD-WHAMM complex

Organism: Homo sapiens
Source: CORUM
Cell line: HEK293T cells
Purification: pull down
Reference: PMID 23087206

WHAMM is required for RhoD-dependent actin reorganization. RhoD binds WHAMM in a GTP-dependent manner.

Subunits (2):
- RHOD (ras homolog family member D): Rho-related GTP-binding protein RhoD
- WHAMM (WASP homolog associated with actin, golgi membranes and microtubules): WASP homolog-associated protein with actin, membranes and microtubules

Functions: actin cytoskeleton organization
